N-(piperidin-1-yl)-1-(2,4-dichlorophenyl)-1,4-dihydro-6-methylindeno(1,2-c)pyrazole-3-carboxamide
Homo sapiens, Comparative Toxicogenomics Database, MeSH C553580

Interactions in context:
- N-(piperidin-1-yl)-1-(2,4-dichlorophenyl)-1,4-dihydro-6-methylindeno(1,2-c)pyrazole-3-carboxamide binds to and results in increased activity of CNR2 protein (PMID 27194477)

Effects on cell and tissue processes:
- [N-(piperidin-1-yl)-1-(2,4-dichlorophenyl)-1,4-dihydro-6-methylindeno(1,2-c)pyrazole-3-carboxamide binds to and results in increased activity of CNR2 protein] which results in increased desensitization of G protein-coupled receptor signaling pathway by arrestin, in CHO Cells (PMID 27194477)
